Relations between molecules in a Homo sapiens pathway from PANTHER.
These relations were computed from reaction records, so a cited paper may support only one of the underlying steps.

- adenosine 5'-monophosphate affects PRKAA1, PRKAA2, PRKAB1, PRKAB2, PRKAG1.
- AKT1 changes the state of TSC1 [PMID 12172553, 12820960, 17386266]; TSC2 [PMID 12150915, 12172553, 12271141, 12438239, 12582162, 12820960 and 71 more].
- AKT2 changes the state of TSC1 [PMID 12167664, 12423332, 12869586, 24529379]; TSC2 [PMID 12150915, 12167664, 12172553, 12423332, 12869586, 15314020 and 7 more].
- AKT3 changes the state of TSC1; TSC2 [PMID 12150915, 12172553, 15780592, 17604717, 17988211, 18466115 and 2 more].
- PRKAA1 changes the state of TP53 [PMID 8327466, 9733514, 9733515, 9843217, 9925639, 10202145 and 134 more].
- PRKAA2 changes the state of TP53 [PMID 9733514, 9733515, 9843217, 9925639, 10435622, 11546806 and 6 more].
- STK11 changes the state of PRKAA2 [PMID 8779952, 11018120, 11797013, 12391032, 12413941, 14511394 and 144 more]; PRKAB1, PRKAG1 [PMID 8779952, 11018120, 11797013, 14511394, 14614828, 14985505 and 6 more]; PRKAB2 [PMID 8779952, 11018120, 11797013, 14511394, 14614828, 14985505 and 7 more].
- Each of TSC1, TSC2 changes the state of RHEB [PMID 12820960, 12869586, 12906785, 14651849, 18439900, 21383122 and 1 more].
- Each of IGBP1, PPP2CA, PPP2CB controls phosphorylation of TP53, TP63, TP73.
- PRKAA1 controls phosphorylation of TP53 [PMID 8327466, 9733514, 9733515, 9843217, 9925639, 10202145 and 128 more]; TP63; TP73 [PMID 24874608]; TSC2 [PMID 14651849, 15647351, 15780592, 15963462, 17097148, 17277771 and 24 more].
- Each of PRKAA2, PRKAB1, PRKAB2, PRKAG1 controls phosphorylation of TP53 [PMID 9733514, 9733515, 9843217, 9925639, 10435622, 11546806 and 3 more]; TP63, TP73; TSC2 [PMID 14651849, 15780592, 17097148, 17277771, 17386266, 18466115 and 1 more].
- STK11 controls phosphorylation of PRKAA1 [PMID 8779952, 11018120, 11797013, 12391032, 12944390, 14511394 and 119 more]; PRKAA2 [PMID 8779952, 11018120, 11797013, 12391032, 12413941, 14511394 and 144 more]; PRKAB1, PRKAB2, PRKAG1.
- adenosine 5'-monophosphate is consumed under control of STK11.
- Found in complexes with one another: IGBP1, PPP2CA [PMID 24484909].
- Found in complexes with one another: IGBP1, PPP2CB.
- Found in complexes with one another: TSC1, TSC2 [PMID 14651849, 14681455, 15780592, 15972957, 22795129, 24529379 and 2 more].

Genes (18): AKT1, AKT2, AKT3, IGBP1, PPP2CA, PPP2CB, PRKAA1, PRKAA2, PRKAB1, PRKAB2, PRKAG1, RHEB, STK11, TP53, TP63, TP73, TSC1, TSC2
Small molecules (1): adenosine 5'-monophosphate

Pathway: p53 pathway by glucose deprivation